MNXR200414: reaction in the MetaNetX namespace

Reaction: an L-seryl-[tRNAThr] (MNXM1563107) + AMP (MNXM728294) = L-seryl-5'-AMP (MNXM726941) + a tRNAThr (MNXM90883)
Not balanced or not checked.

The same reaction in each source database:
- MetaCyc RXN-23946: (L-seryl)adenylate + a tRNAThr => an L-seryl-[tRNAThr] + AMP + H+
